Pathway figure: Some pathways affected by Sorafenib
Paper: Actionable pathways: interactive discovery of therapeutic targets using signaling pathway models. Francisco Salavert, et al. Nucleic Acids Res. 2016 Jul 8;44(Web Server issue):W212-W216. PMC4987920, Figure 2
Possible Homo sapiens genes, matched automatically to the figure's text: RAC2, RORC, RAC1, RHOG, RASSF5, RAC3, VEGFD, PGF, SETD2, VEGFC, VEGFA, VEGFB

Caption: Some pathways affected by Sorafenib. (A) VEGF signaling pathway with Angiogenesis inhibited and Apoptosis activated. (B) FLT1 circuit of the HIF-1 signaling pathway with Angiogenesis inhibited. (C) BAD circuit of the Focal adhesion pathway with Apoptosis activated.
